Curated chemical-gene interactions, Comparative Toxicogenomics Database
Organism: Rattus norvegicus

The compound results in increased activity of protein:
- Nqo1 (PMID 17265417)

Interactions in context:
- [the compound co-treated with Ziram co-treated with cyromazine co-treated with 2-methyl-4-chlorophenoxy gamma-butyric acid co-treated with pirimicarb co-treated with Thiram] results in increased expression of LEP protein (PMID 29321614)
- [the compound co-treated with Ziram co-treated with cyromazine co-treated with 2-methyl-4-chlorophenoxy gamma-butyric acid co-treated with pirimicarb co-treated with Thiram] results in decreased expression of LEPR mRNA (PMID 29321614)
- [the compound co-treated with Ziram co-treated with cyromazine co-treated with 2-methyl-4-chlorophenoxy gamma-butyric acid co-treated with pirimicarb co-treated with Thiram] results in decreased expression of NMB mRNA (PMID 29321614)
- [the compound co-treated with Ziram co-treated with cyromazine co-treated with 2-methyl-4-chlorophenoxy gamma-butyric acid co-treated with pirimicarb co-treated with Thiram] results in increased expression of NMBR mRNA (PMID 29321614)
- [the compound co-treated with Ziram co-treated with cyromazine co-treated with 2-methyl-4-chlorophenoxy gamma-butyric acid co-treated with pirimicarb co-treated with Thiram] results in increased expression of NPY1R mRNA (PMID 29321614)

Compound: 2-amino-3-chloro-1,4-naphthoquinone (MeSH C433215)
